Regulon: PtsR regulon
Organism: Bifidobacterium longum subsp. infantis ATCC 15697
Source: RegPrecise 3
Regulator type: Transcription factor
Size: 3 genes in 2 operons
Method: comparative genomics reconstruction; positions are relative to the first gene's start codon
Biological process: Carbohydrate metabolism
Regulator family: LacI
Regulator locus tag: Blon_0176
Regulog: PtsR - Bifidobacteriaceae

Regulated operons:
- ptsI. Site: TCCAGAAAACGATTACCGTT at -164 (score 5.9). Genes: ptsI (Blon_0178): PTS system, enzyme I.
- hpr-ptsR. Site: AACGGTAATCGTTTTCTGGA at -112 (score 5.9). Genes: hpr (Blon_0177): Phosphotransferase system, phosphocarrier HPr protein; ptsR (Blon_0176): Transcriptional regulator of general components of PTS, LacI family.
